Organism: Tropheryma whipplei (strain TW08/27) (Whipple's bacillus)

Sub-pathway: isopentenyl diphosphate from 1-deoxy-D-xylulose 5-phosphate
Step 1 of 6: 1-deoxy-D-xylulose 5-phosphate reductoisomerase, gene dxr (TW099), UniProt Q83IC8, EC 1.1.1.267
  1-deoxy-D-xylulose 5-phosphate + NADPH + H(+) => 2-C-methyl-D-erythritol 4-phosphate + NADP(+) [RHEA:13717]
  Cofactors: Mg(2+), Mn(2+)
  Function: Catalyzes the NADPH-dependent rearrangement and reduction of 1-deoxy-D-xylulose-5-phosphate (DXP) to 2-C-methyl-D-erythritol 4-phosphate (MEP).
  Evidence for the pathway: by sequence model
Step 2 of 6: Bifunctional enzyme IspD/IspF, gene ispDF (TW422), UniProt Q83NK3, EC 2.7.7.60, 4.6.1.12
  2-C-methyl-D-erythritol 4-phosphate + CTP + H(+) = 4-CDP-2-C-methyl-D-erythritol + diphosphate [RHEA:13429]
  4-CDP-2-C-methyl-D-erythritol 2-phosphate = 2-C-methyl-D-erythritol 2,4-cyclic diphosphate + CMP [RHEA:23864]
  Cofactors: a divalent metal cation
  Function: Bifunctional enzyme that catalyzes the formation of 4-diphosphocytidyl-2-C-methyl-D-erythritol from CTP and 2-C-methyl-D-erythritol 4-phosphate (MEP) (IspD), and catalyzes the conversion of 4-diphosphocytidyl-2-C-methyl-D-erythritol 2-phosphate (CDP-ME2P) to 2-C-methyl-D-erythritol 2,4-cyclodiphosphate (ME-CPP) with a corresponding release of cytidine 5-monophosphate (CMP) (IspF).
  Evidence for the pathway: by sequence model
Step 3 of 6: 4-diphosphocytidyl-2-C-methyl-D-erythritol kinase, gene ispE (TW159), UniProt Q83IA0, EC 2.7.1.148
  4-CDP-2-C-methyl-D-erythritol + ATP = 4-CDP-2-C-methyl-D-erythritol 2-phosphate + ADP + H(+) [RHEA:18437]
  Function: Catalyzes the phosphorylation of the position 2 hydroxy group of 4-diphosphocytidyl-2C-methyl-D-erythritol.
Step 4 of 6: Bifunctional enzyme IspD/IspF, gene ispDF (TW422), UniProt Q83NK3, EC 2.7.7.60, 4.6.1.12
  2-C-methyl-D-erythritol 4-phosphate + CTP + H(+) = 4-CDP-2-C-methyl-D-erythritol + diphosphate [RHEA:13429]
  4-CDP-2-C-methyl-D-erythritol 2-phosphate = 2-C-methyl-D-erythritol 2,4-cyclic diphosphate + CMP [RHEA:23864]
  Cofactors: a divalent metal cation
  Evidence for the pathway: by sequence model
Step 5 of 6: 4-hydroxy-3-methylbut-2-en-1-yl diphosphate synthase (flavodoxin), gene ispG (TW586), UniProt Q83NE4, EC 1.17.7.3
  (2E)-4-hydroxy-3-methylbut-2-enyl diphosphate + oxidized [flavodoxin] + H2O + 2 H(+) = 2-C-methyl-D-erythritol 2,4-cyclic diphosphate + reduced [flavodoxin] [RHEA:43604]
  Cofactors: [4Fe-4S] cluster
  Function: Converts 2C-methyl-D-erythritol 2,4-cyclodiphosphate (ME-2,4cPP) into 1-hydroxy-2-methyl-2-(E)-butenyl 4-diphosphate.
  Evidence for the pathway: by sequence model
Step 6 of 6: 4-hydroxy-3-methylbut-2-enyl diphosphate reductase, gene ispH (TW664), UniProt Q83NB2, EC 1.17.7.4
  isopentenyl diphosphate + 2 oxidized [2Fe-2S]-[ferredoxin] + H2O = (2E)-4-hydroxy-3-methylbut-2-enyl diphosphate + 2 reduced [2Fe-2S]-[ferredoxin] + 2 H(+) [RHEA:24488]
  dimethylallyl diphosphate + 2 oxidized [2Fe-2S]-[ferredoxin] + H2O = (2E)-4-hydroxy-3-methylbut-2-enyl diphosphate + 2 reduced [2Fe-2S]-[ferredoxin] + 2 H(+) [RHEA:24825]
  Cofactors: [4Fe-4S] cluster
  Function: Catalyzes the conversion of 1-hydroxy-2-methyl-2-(E)-butenyl 4-diphosphate (HMBPP) into a mixture of isopentenyl diphosphate (IPP) and dimethylallyl diphosphate (DMAPP). Acts in the terminal step of the DOXP/MEP pathway for isoprenoid precursor biosynthesis.
  Evidence for the pathway: by sequence model

Pathway: isopentenyl diphosphate biosynthesis via DXP pathway (isoprenoid biosynthesis) in Tropheryma whipplei (strain TW08/27) (Whipple's bacillus).
